Compound: 1,5-Anhydro-D-mannitol
KEGG compound C16538

## Properties
* Formula: C6H12O5
* Exact mass: 164.0685
* Mol weight: 164.16

## Reactions
* 1,5-Anhydro-D-mannitol + NADP+ <=> 1,5-Anhydro-D-fructose + NADPH + H+ (R08194, EC 1.1.1.292)

## Cross-references
* PubChem: 51090867
* PDB-CCD: AH2[PDBj]
* NIKKAJI: J12.575J
